EC 3.6.1.11: exopolyphosphatase (BRENDA) (part 5 of 5)
Reaction: (Polyphosphate)n + H2O = (polyphosphate)n-1 + phosphate

Substrates and products in Escherichia coli CA10: (polyphosphate)n + H2O -> (polyphosphate)n-1 + phosphate [Keasling 1993]; contains an exopolyphosphatase, EC 3.6.1.11 and a guanosine pentaphosphate phosphohydrolase with long-chain exopolyphosphatase activity, EC 3.6.1.40 [Keasling 1993]

Protein in Pseudomonas aeruginosa 8830: ppx (Q9S605) [Zago 1999]
Substrates and products in Pseudomonas aeruginosa 8830: (polyphosphate)n + H2O -> (polyphosphate)n-1 + phosphate [Zago 1999]

Protein in Saccharomyces cerevisiae CRY: studied in [Lichko 2006c]
Natural substrates and products in Saccharomyces cerevisiae CRY: (phosphate)n + H2O -> (phosphate)n-1 + phosphate [Lichko 2006c]

Protein in Saccharomyces cerevisiae AH22: studied in [Tammenkoski 2007]
Substrates and products in Saccharomyces cerevisiae AH22: (phosphate)n + H2O -> (phosphate)n-1 + phosphate [Tammenkoski 2007]

Protein in Sulfuracidifex metallicus DSM 6482: studied in [Remonsellez 2006]
Substrates and products in Sulfuracidifex metallicus DSM 6482: (polyphosphate)n + H2O -> (polyphosphate)n-1 + phosphate [Remonsellez 2006]

Protein in Metallosphaera sedula ATCC 51363 / Metallosphaera sedula DSM 5348 / Metallosphaera sedula JCM 9185 / Metallosphaera sedula NBRC 15509 / Metallosphaera sedula TH2: Msed_0981 (A4YFE8) [Rivero 2018]
Substrates and products in Metallosphaera sedula ATCC 51363 / Metallosphaera sedula DSM 5348 / Metallosphaera sedula JCM 9185 / Metallosphaera sedula NBRC 15509 / Metallosphaera sedula TH2: the purified recombinant enzyme hydrolyzes polyphosphate, E111 and E113 are essential residues for catalysis of PPXMsed [Rivero 2018]

Protein in Campylobacter jejuni 81-176: A0A0H3PAT6, A0A0H3PES2 [Malde 2014]

References:
[Keasling 1993] Keasling, J.D.; Bertsch, L.; Kornberg, A. Guanosine pentaphosphate phosphohydrolase of Escherichia coli is a long-chain exopolyphosphatase (1993), Proc. Natl. Acad. Sci. USA, 90, 7029-7033.
[Zago 1999] Zago, A.; Chugani, S.; Chakrabarty, A.M. Cloning and characterization of polyphosphate kinase and exopolyphosphatase genes from Pseudomonas aeruginosa 8830 (1999), Appl. Environ. Microbiol., 65, 2065-2071.
[Lichko 2006c] Lichko, L.P.; Kulakovskaya, T.V.; Kulaev, I.S. Inorganic polyphosphates and exopolyphosphatases in different cell compartments of Saccharomyces cerevisiae (2006), Biochemistry (Moscow), 71, 1171-1175.
[Tammenkoski 2007] Tammenkoski, M.; Moiseev, V.M.; Lahti, M.; Ugochukwu, E.; Brondijk, T.H.; White, S.A.; Lahti, R.; Baykov, A.A. Kinetic and mutational analyses of the major cytosolic exopolyphosphatase from Saccharomyces cerevisiae (2007), J. Biol. Chem., 282, 9302-9311.
[Remonsellez 2006] Remonsellez, F.; Orell, A.; Jerez, C.A. Copper tolerance of the thermoacidophilic archaeon Sulfolobus metallicus: possible role of polyphosphate metabolism (2006), Microbiology, 152, 59-66.
[Malde 2014] Malde, A.; Gangaiah, D.; Chandrashekhar, K.; Pina-Mimbela, R.; Torrelles, J.B.; Rajashekara, G. Functional characterization of exopolyphosphatase/guanosine pentaphosphate phosphohydrolase (PPX/GPPA) of Campylobacter jejuni (2014), Virulence, 5, 521-533.
[Rivero 2018] Rivero, M.; Torres-Paris, C.; Munoz, R.; Cabrera, R.; Navarro, C.A.; Jerez, C.A. Inorganic polyphosphate, exopolyphosphatase, and Pho84-like transporters may be involved in copper resistance in Metallosphaera sedula DSM 5348T (2018), Archaea, 2018, 5251061 .